Sulfur metabolism

Organism: Bacillus subtilis 168
Source: SubtiWiki functional category

Parent categories: Metabolism > Additional metabolic pathways

Sub-categories: Conversion of S-(2-succino)cysteine to cysteine; Conversion of S-methyl cysteine to cysteine; sulfur metabolism/ general

Genes and their functions:
- cymR (BSU_27520): regulation of sulfur metabolism
   product: transcription repressor
   cofactors: cysK acts as corepressor [PMID 18974048]
   localization: cytoplasm (according to Swiss-Prot)
- cysC (BSU_15600): sulfate reduction and activation
   product: adenylyl-sulfate kinase
   EC: 2.7.1.25
   reaction: adenosine 5'-phosphosulfate + ATP => 3'-phosphoadenylyl sulfate + ADP + H+ (according to UniProt)
- cysH (BSU_15570): sulfate reduction
   product: phosphoadenosine phosphosulfate sulfotransferase
   EC: 1.8.4.8
   reaction: [thioredoxin]-disulfide + adenosine 3',5'-bisphosphate + 2 H+ + sulfite => 3'-phosphoadenylyl sulfate + [thioredoxin]-dithiol (according to UniProt)
   localization: cytoplasm (according to Swiss-Prot)
- cysI (BSU_33430): sulfite reduction
   product: sulfite reductase (NADPH2)
   reaction: 3 H2O + hydrogen sulfide + 3 NADP+ => 4 H+ + 3 NADPH + sulfite (according to UniProt)
   cofactors: Fe-S cluster [PMID 29292548]; heme [PMID 29852252]
- cysJ (BSU_33440): sulfite reduction
   product: sulfite reductase (NADPH2)
   reaction: 3 H2O + hydrogen sulfide + 3 NADP+ => 4 H+ + 3 NADPH + sulfite (according to UniProt)
   cofactors: FMN [PMID 21635694]; FAD [PMID 21635694]
- cysL (BSU_37650): regulation of cysteine biosynthesis
   product: transcriptional regulator (LysR family)
- cysP (BSU_15580): sulfate uptake
   product: sulfate transport in via proton symport
   localization: cell membrane
- sat (BSU_15590): sulfate activation
   product: sulfate adenylyltransferase
   EC: 2.7.7.4
   reaction: ATP + H+ + sulfate => adenosine 5'-phosphosulfate + diphosphate (according to UniProt)
- ssuA (BSU_08840): sulfonate uptake
   product: aliphatic sulfonate ABC transporter (binding lipoprotein)
   localization: associated to the membrane (via ssuC) [PMID 10092453]
- ssuB (BSU_08830): sulfonate uptake
   product: aliphatic sulfonate ABC transporter (ATP-binding protein)
   localization: associated to the membrane (via ssuC) [PMID 10092453]
- ssuC (BSU_08850): sulfonate uptake
   product: aliphatic sulfonate ABC transporter (permease)
   localization: cell membrane [PMID 10092453]
- ssuD (BSU_08860): sulfonate reduction
   product: aliphatic sulfonate monooxygenase
   reaction: alkanesulfonate + FMNH2 + O2 => aldehyde + FMN + 2 H+ + H2O + sulfite (according to UniProt)
- yisZ (BSU_10910): sulfate reduction and activation
   product: adenylylsulfate kinase
   EC: 2.7.1.25
   reaction: adenosine 5'-phosphosulfate + ATP => 3'-phosphoadenylyl sulfate + ADP + H+ (according to UniProt)
- yitA (BSU_10920): sulfate reduction and activation
   product: sulfate adenylyltransferase
   EC: 2.7.7.4
   reaction: ATP + H+ + sulfate => adenosine 5'-phosphosulfate + diphosphate (according to UniProt)
- yitB (BSU_10930): sulfate reduction and activation
   product: phospho-adenylylsulfate sulfotransferase
   EC: 1.8.4.8
   reaction: [thioredoxin]-disulfide + adenosine 3',5'-bisphosphate + 2 H+ + sulfite => 3'-phosphoadenylyl sulfate + [thioredoxin]-dithiol (according to UniProt)
   localization: cytoplasm (according to Swiss-Prot)
- ascR (BSU_29400): regulation of sulphur metabolism
   product: alkyl-sulphur catabolism regulator, transcriptional activator (LysR family)
- cmoI (BSU_29320): utilization of S-methyl-cysteine
   product: glutaredoxin
   reaction: oxidation of S-methyl-cysteine [PMID 23944997]; reduction of N-acetyl-l-cysteine sulfenic acid to N-acetyl-l-cysteine [PMID 35584544]
- cmoJ (BSU_29310): utilization of S-methyl-cysteine
   product: flavin-dependent monooxygenase
   reaction: oxidation of S-methyl-cysteine [PMID 23944997]; conversion of N-acetyl-S-benzyl-l-cysteine sulfoxide to benzaldehyde and N-acetyl-l-cysteine sulfenic acid [PMID 35584544]
   cofactors: FMN [PMID 35584544]
- cmoO (BSU_29330): utilization of S-methyl-cysteine
   product: monooxygenase
   cofactors: FMN [PMID 35584544]
- defB (BSU_14560): utilization of S-methyl-cysteine
   product: N-formylcysteine deformylase
   EC: 3.5.1.88
   reaction: N-acetylcysteine - cysteine + acetate [PMID 23944997]; H2O + N-terminal N-formyl-L-methionyl-[peptide] => formate + N-terminal L-methionyl-[peptide] (according to UniProt)
- ribR (BSU_29300): utilization of S-methyl-cysteine, regulation of rib operon expression
   product: riboflavin kinase with preference for dihydroriboflavin
   reaction: synthesis of FMNH2 [PMID 26494285]; binds the FMN riboswitch [PMID 26494285]; prevents transcription termination of the ribD-ribE-ribA-ribH-ribT operon even in the presence of FMN or FMNH2 [PMID 26494285]; prevents sequestration of the ribosome binding site of the ribU mRNA even in the presence of FMN or FMNH2 [PMID 26494285]; ATP + riboflavin => ADP + FMN + H+ (according to UniProt)
- snaA (BSU_29390): utilization of S-methyl-cysteine
   product: sulphur N-acetylase
   reaction: N-acetylation of the amino group of S-methyl cysteine [Pubmed| 23944997]
- sndA (BSU_29290): utilization of S-methyl-cysteine
   product: N-acetylcysteine deacetylase
   reaction: N-acetylcysteine + oxaloacetate => cysteine + acetate [PMID 41260340, 35584544]
   cofactors: Co2+ [PMID 41260340], Mn2+ [PMID 41260340]
   kinetics: KM for N-acetylcysteine: 855.0 ± 339.2 µM [PMID 41260340]; VMax: 43.0 ± 6.7 µmol min-1 mg-1 [PMID 41260340]
- cymR (BSU_27520): regulation of sulfur metabolism
   product: transcription repressor
   cofactors: cysK acts as corepressor [PMID 18974048]
   localization: cytoplasm (according to Swiss-Prot)
- cysC (BSU_15600): sulfate reduction and activation
   product: adenylyl-sulfate kinase
   EC: 2.7.1.25
   reaction: adenosine 5'-phosphosulfate + ATP => 3'-phosphoadenylyl sulfate + ADP + H+ (according to UniProt)
- cysH (BSU_15570): sulfate reduction
   product: phosphoadenosine phosphosulfate sulfotransferase
   EC: 1.8.4.8
   reaction: [thioredoxin]-disulfide + adenosine 3',5'-bisphosphate + 2 H+ + sulfite => 3'-phosphoadenylyl sulfate + [thioredoxin]-dithiol (according to UniProt)
   localization: cytoplasm (according to Swiss-Prot)
- cysI (BSU_33430): sulfite reduction
   product: sulfite reductase (NADPH2)
   reaction: 3 H2O + hydrogen sulfide + 3 NADP+ => 4 H+ + 3 NADPH + sulfite (according to UniProt)
   cofactors: Fe-S cluster [PMID 29292548]; heme [PMID 29852252]
- cysJ (BSU_33440): sulfite reduction
   product: sulfite reductase (NADPH2)
   reaction: 3 H2O + hydrogen sulfide + 3 NADP+ => 4 H+ + 3 NADPH + sulfite (according to UniProt)
   cofactors: FMN [PMID 21635694]; FAD [PMID 21635694]
- cysL (BSU_37650): regulation of cysteine biosynthesis
   product: transcriptional regulator (LysR family)
- cysP (BSU_15580): sulfate uptake
   product: sulfate transport in via proton symport
   localization: cell membrane
- mtrA (BSU_07340): uptake of methylthioribose
   product: methylthioribose transporter
   reaction: uptake of methylthioribose [PMID 29280348]
   localization: cell membrane [PMID 18763711]
- sat (BSU_15590): sulfate activation
   product: sulfate adenylyltransferase
   EC: 2.7.7.4
   reaction: ATP + H+ + sulfate => adenosine 5'-phosphosulfate + diphosphate (according to UniProt)
- ssuA (BSU_08840): sulfonate uptake
   product: aliphatic sulfonate ABC transporter (binding lipoprotein)
   localization: associated to the membrane (via ssuC) [PMID 10092453]
- ssuB (BSU_08830): sulfonate uptake
   product: aliphatic sulfonate ABC transporter (ATP-binding protein)
   localization: associated to the membrane (via ssuC) [PMID 10092453]
- ssuC (BSU_08850): sulfonate uptake
   product: aliphatic sulfonate ABC transporter (permease)
   localization: cell membrane [PMID 10092453]
- ssuD (BSU_08860): sulfonate reduction
   product: aliphatic sulfonate monooxygenase
   reaction: alkanesulfonate + FMNH2 + O2 => aldehyde + FMN + 2 H+ + H2O + sulfite (according to UniProt)
- ybbK (BSU_01720): detoxification of thiouracil
   product: thiouracil desulfurase
   reaction: 4-thiouracil => uracil + H2S [PMID 40139192]
- yisZ (BSU_10910): sulfate reduction and activation
   product: adenylylsulfate kinase
   EC: 2.7.1.25
   reaction: adenosine 5'-phosphosulfate + ATP => 3'-phosphoadenylyl sulfate + ADP + H+ (according to UniProt)
- yitA (BSU_10920): sulfate reduction and activation
   product: sulfate adenylyltransferase
   EC: 2.7.7.4
   reaction: ATP + H+ + sulfate => adenosine 5'-phosphosulfate + diphosphate (according to UniProt)
- yitB (BSU_10930): sulfate reduction and activation
   product: phospho-adenylylsulfate sulfotransferase
   EC: 1.8.4.8
   reaction: [thioredoxin]-disulfide + adenosine 3',5'-bisphosphate + 2 H+ + sulfite => 3'-phosphoadenylyl sulfate + [thioredoxin]-dithiol (according to UniProt)
   localization: cytoplasm (according to Swiss-Prot)
- snaB (BSU_39510): utilization and detoxification of S-(2-succino)cysteine
   product: S-(2-succino)-L-cysteine N-acetyltransferase
   reaction: acetylation of S-(2-succino)-L-cysteine [PMID 29626092]
- sndB (BSU_39470): utilization and detoxification of S-(2-succino)cysteine
   product: N-acetylcysteine deacetylase
   reaction: N-acetylcysteine + oxaloacetate => cysteine + acetate [PMID 41260340, 29626092]
   cofactors: Co2+ [PMID 41260340], Mn2+ [PMID 41260340]
   kinetics: KM for N-acetylcysteine: 494 ± 67.4 µM [PMID 41260340]; VMax: 112 ± 6.7 µmol min-1 mg-1 [PMID 41260340]
- yxeK: utilization and detoxification of S-(2-succino)cysteine
- yxeM (BSU_39500): uptake and utilization of S-(2-succino)cysteine
   product: putative S-(2-succino)cysteine ABC transporter (binding protein)
   localization: associated to the membrane (via yxeN) [PMID 10092453]
- yxeN (BSU_39490): uptake and utilization of S-(2-succino)cysteine
   product: putative S-(2-succino)cysteine ABC transporter (permease)
   localization: cell membrane (according to UniProt)
- yxeO (BSU_39480): uptake and utilization of S-(2-succino)cysteine
   product: putative S-(2-succino)cysteine ABC transporter (ATP-binding protein)
   localization: cell membrane (according to UniProt)
